Enitociclib (USAN/INN)
KEGG drug D12525

## Properties
* Formula: C19H18F2N4O2S
* Exact mass: 404.1119
* Mol weight: 404.44

## Efficacy
* Antineoplastic, Cyclin-dependent kinase (CDK) inhibitor

## Targets
* CDK9

## Pathways of the targets
* Transcriptional misregulation in cancer (hsa05202)

## Class
* Antineoplastic
* DG03138  CDK inhibitor

## Classification
* Drug groups > Antineoplastic > DG03138  CDK inhibitor
* Target-based classification of drugs > Protein kinases > Serine/threonine kinases > CMGC group > CDK9

## Cross-references
* CAS: 1610408-97-3
* PubChem: 497620938
